Drug: Imidurea (NF)
KEGG drug D04513

Properties:
Formula: C11H16N8O8
Exact mass: 388.1091
Mol weight: 388.29

Efficacy:
Antibacterial

Cross-references:
CAS: 39236-46-9
PubChem: 47206361
LigandBox: D04513
NIKKAJI: J236.023C
